Pathway: chitin degradation
Organism: Salmonella typhimurium (strain LT2 / SGSC1412 / ATCC 700720)

Class: Glycan degradation

Member: Chitooligosaccharide deacetylase, gene chbG (STM1317), UniProt Q8ZPU1, EC 3.5.1.105
  N,N'-diacetylchitobiose + H2O = N-acetyl-beta-D-glucosaminyl-(1->4)-D-glucosamine + acetate [RHEA:27469]
  diacetylchitobiose-6'-phosphate + H2O = N'-monoacetylchitobiose-6'-phosphate + acetate [RHEA:35083]
  Cofactors: Mg(2+)
  Location: Cytoplasm
  Function: Involved in the degradation of chitin. ChbG is essential for growth on the acetylated chitooligosaccharides chitobiose and chitotriose but is dispensable for growth on cellobiose and chitosan dimer, the deacetylated form of chitobiose. Deacetylation of chitobiose-6-P and chitotriose-6-P is necessary for both the activation of the chb promoter by the regulatory protein ChbR and the hydrolysis of phosphorylated beta-glucosides by the phospho-beta-glucosidase ChbF. Catalyzes the removal of only one acetyl group from chitobiose-6-P to yield monoacetylchitobiose-6-P, the inducer of ChbR and the substrate of ChbF.
  Evidence for the pathway: by sequence model
